CTK3 (SGD:S000004580)
GO-CAM causal activity model. Organism: Saccharomyces cerevisiae S288C.

Annotated activities:
- CTK3 acts in positive regulation of transcription by RNA polymerase I [PMID 15520468]
- CTK3 acts in positive regulation of DNA-templated transcription, elongation [PMID 9110987]
- CTK3 acts in positive regulation of translational fidelity [PMID 17545469]
Other statements:
- CTK3 (located in nucleolus) [PMID 15520468]
- CTK3 (located in nucleoplasm) [PMID 15520468]
- CTK3 (part of CTDK-1 complex) [PMID 7565723]